MNXR136387: tetra-mycolyl-hexaarabinose-synthesis

Reaction: Tetramycolyl hexaarabinoside (tdm1 + tdm4 + tre) (Mtb) + 2 H2O = alpha,alpha-trehalose + Trehalose dimycolate (alpha mycolate + methoxymycolate)
Not balanced or not checked.
Compounds:
- Tetramycolyl hexaarabinoside (tdm1 + tdm4 + tre) (Mtb) (MNXM13012; biggM:tmha3)
- H2O (WATER; mnx:WATER), H2O, charge 0, SMILES [H]O[H]
- alpha,alpha-trehalose (MNXM1364185; chebi:16551), C12H22O11, charge 0, SMILES OC[C@H]1O[C@H](O[C@H]2O[C@H](CO)[C@@H](O)[C@H](O)[C@H]2O)[C@H](O)[C@@H](O)[C@@H]1O
- Trehalose dimycolate (alpha mycolate + methoxymycolate) (MNXM3107; biggM:tdm4)

The same reaction in each source database:
- ModelSEED rxn10724 (tetra-mycolyl-hexaarabinose-synthesis; TMHAS3; trehalose dimycolate synthesis): TRHL + trehalose dimycolate (alpha mycolate+methoxymycolate) = 2 H2O + tetramycolyl hexaarabinoside (tdm1+tdm4+tre) (Mtb)
